Possible Homo sapiens genes, matched automatically to the figure's text: TSC2, TSC1, RHEB, MTOR

Caption: Proposed IGF‐interaction with PPAR‐γ signalling in CVD epigenetics. Interaction between PPAR‐γ and MAPK/PI3K pathways happens at different levels or time points in the cell cycle, thus in certain situations PPAR‐γ reduces the expression of MEK1/2 protein expression and inhibits ERK1/2 phosphorylation , , . In contrast, in other cell systems, PPAR‐γ may activate ERK1/2. Furthermore, the interaction between PPAR‐γ and MAPK/PI3K may include pathways where ERK mediates PPAR‐γ phosphorylation, MEK1/2‐dependent PPAR‐γ nuclear export followed by PPAR‐γ degradation, PI3K inhibition through PTEN, mTOR decrease by AMPK activation and finally p70S6K phosphorylation. This signalling loop can be potentially responsible for epigenetic activity that targets survival, proliferation and/or differentiation of cardiac cells. Physical effort has been shown to increase levels of IGF‐I in muscle and physiological cardiac hypertrophy, thus inducing the IGF‐I/PI3K/Akt/P70S6K signalling pathway, and thereby increasing the protein synthesis required to build muscle; all of this can be epigenetically regulated , , , . On the other hand, PPAR‐γ ligands (such as rosiglitazone) activate tuberous sclerosis complex‐2 (TSC2) inhibiting mTOR signalling , as a possible compensatory effect to the MEK/ERK action on PPAR‐γ.
Paper: Insulin‐like growth factors and their potential role in cardiac epigenetics. Cristiana Iosef Husted, et al. J Cell Mol Med. 2016 Aug;20(8):1589-1602. PMC4956935, Figure 2
Pathway figure: Proposed IGF‐interaction with PPAR‐G signalling in CVD epigenetics
